A KEGG ortholog group

[Functional classification]
  KEGG Orthology (KO) > Not Included in Pathway or Brite > Unclassified: metabolism > Enzymes with EC numbers
  Enzymes > 3. Hydrolases > 3.1  Acting on ester bonds > 3.1.4  Phosphoric-diester hydrolases > 3.1.4.44  this ortholog

Name of this ortholog: glycerophosphoinositol glycerophosphodiesterase
KEGG ortholog K19179
Symbol: GDE1
EC: 3.1.4.44

[Genes in model organisms]
  Homo sapiens (human): GDE1
  Mus musculus (house mouse): Gde1
  Caenorhabditis elegans (nematode): T12B3.3, T22G5.1, Y40C5A.4, ZC155.4
  Rattus norvegicus (rat): Gde1
  Danio rerio (zebrafish): gde1

[Cross-references]
  GO: 0047395

[References]
  Bachmann AS et al. Genomic organization, characterization, and molecular 3D model of GDE1, a novel mammalian glycerophosphoinositol phosphodiesterase. Gene 371:144-53 (2006) doi:10.1016/j.gene.2005.11.023
